Regulon: LexA regulon
Organism: Haemophilus ducreyi 35000HP
Source: RegPrecise 3
Regulator type: Transcription factor
Regulation mode: repressor
Size: 11 genes in 8 operons
Method: comparative genomics reconstruction; positions are relative to the first gene's start codon
Biological process: SOS response
Effector: DNA damage
Regulator family: LexA
Regulator locus tag: HD0545
Regulog: LexA - Pasteurellales

Regulated operons:
Operon uvrD
  Site: CACTGTATAAATGCACATTG at -39 (score 4.8)
  uvrD (HD1032): ATP-dependent DNA helicase II
Operon lexA-mutH
  Sites: TACTGTATATAATAACACAA at -50 (score 5.3); TTCTGTATATAAAGACAGTG at -28 (score 5.5)
  lexA (HD0545): SOS-response repressor and protease LexA (EC 3.4.21.88)
  mutH (HD0544): DNA mismatch repair endonuclease MutH
Operon ruvA-ruvB
  Site: GCCTGTTTTTTTATACAGTT at -106 (score 5)
  ruvA (HD1758): Holliday junction DNA helicase RuvA
  ruvB (HD1757): Holliday junction DNA helicase RuvB
Operon recN
  Sites: TACTGTTTAAAAAAACAGTA at -63 (score 5.8); TACTATATATCTATACAGAA at -42 (score 5)
  recN (HD0815): DNA repair protein RecN
Operon ssb
  Site: AGCTGTACAAAATATCAGTT at -96 (score 4.9)
  ssb (HD1285): Single-stranded DNA-binding protein
Operon impA
  Sites: TACTGTATATTTTTACAAAA at -100 (score 5.2); TACTGTTTTTTTAATCAGTA at -61 (score 5.2); GCCTGTATAAATAACCATAT at -36 (score 4.8)
  impA (HD1063): SOS-response transcriptional repressors (RecA-mediated autopeptidases)
Operon radA
  Site: GCCTGTGTATTTAGTCAGTA at -65 (score 4.6)
  radA (HD1121): DNA repair protein RadA
Operon recA-recX
  Site: AACTGTATAAGTAAACACTA at -84 (score 5.3)
  recA (HD0410): Recombinase A
  recX (HD0411): Regulatory protein RecX
